Possible Homo sapiens genes, matched automatically to the figure's text: ACTA2, ACTB, KNTC1, DLC1, ACTG2, ACTA1, ACTG1, ACTC1

Caption: Talin simultaneously links integrins with the actin cytoskeleton. The R8 region protrudes out of the talin molecule structure, and a disulphide bridge was added to the linker area of R7-R8 to prevent R8 unfolding under mechanical load. The folded R8 region promotes DLC1 binding to talin and localisation to focal adhesions. This activates the negative regulation of the RhoA pathway that decreases myosin activation, actomyosin contractility, force generation, and migration. On the other hand, force application on the native talin molecule would unfold the R8 region producing the unbinding and deactivation of DLC1, which does not localise to the focal adhesion and loses its capacity to regulate the RhoA pathway. DLC1, deleted in liver cancer 1; RhoA, Ras homolog family member A.
Paper: Mechanotransduction in talin through the interaction of the R8 domain with DLC1. Alexander William M. Haining, et al. PLoS Biol. 2018 Jul;16(7):e2005599. PMC6054372, F1
Pathway figure: Mechanotransduction in talin through the interaction of the R8 domain with DLC1
